ethylparaoxon
Homo sapiens, Comparative Toxicogenomics Database, MeSH C121104

Ethylparaoxon results in decreased activity of protein:
- ACHE (PMID 18804659)
- BCHE (PMID 19428953)

Interactions in context:
- Obidoxime Chloride inhibits the reaction [ethylparaoxon results in decreased activity of ACHE protein] (PMID 18804659, 20669006)
- pralidoxime inhibits the reaction [ethylparaoxon results in decreased activity of ACHE protein] (PMID 31276662)
- RS194B inhibits the reaction [ethylparaoxon results in decreased activity of ACHE protein] (PMID 28693885)
- Trimedoxime inhibits the reaction [ethylparaoxon results in decreased activity of ACHE protein] (PMID 33517499)
